cnga2a (ZFIN:ZDB-GENE-061005-1)
Organism: Danio rerio
Type: Gene Ontology causal activity model

Annotated activities:
- cnga2a acts causally upstream of or within monoatomic ion transport [direct assay: PMID 16887101]
- cnga2a acts causally upstream of or within cilium assembly [mutant phenotype: PMID 27903883]
- cnga2a has monoatomic ion channel activity [direct assay: PMID 16887101]
Other statements:
- cnga2a (located in membrane) [direct assay: PMID 16887101]